CUX1 (cut like homeobox 1)
Homo sapiens, PhosphoSitePlus regulatory sites

Protein type: DNA-binding; Membrane protein, integral; Transcription factor
UniProt: P39880

Modified sites with a known effect (3):
- S1215 phosphorylation: AYMKRRHsSVSDSQP | function: molecular association, regulation | process: cell motility, altered; transcription, inhibited | other binding: DNA (disrupted) | PMID 16574653
- S1237 phosphorylation: TEYSQGAsPQPQHQL | process: transcription, inhibited | PMID 16574653
- S1270 phosphorylation: YQQKPYPsPKTIEDL | domain Homeodomain | process: transcription, inhibited | PMID 16574653
